Na+ Channel Mutation That Causes Both Brugada and Long-QT Syndrome Phenotypes: A Simulation Study of Mechanism (CellML model, repository Chaste/cellml)

Publication: PMID 11889015

This CellML model represents the wildtype epicardial cell. For more details on the curation status of this model please see this separate notes document.
ABSTRACT: BACKGROUND: Complex physiological interactions determine the functional consequences of gene abnormalities and make mechanistic interpretation of phenotypes extremely difficult. A recent example is a single mutation in the C terminus of the cardiac Na(+) channel, 1795insD. The mutation causes two distinct clinical syndromes, long QT (LQT) and Brugada, leading to life-threatening cardiac arrhythmias. Coexistence of these syndromes is seemingly paradoxical; LQT is associated with enhanced Na(+) channel function, and Brugada with reduced function. METHODS AND RESULTS: Using a computational approach, we demonstrate that the 1795insD mutation exerts variable effects depending on the myocardial substrate. We develop Markov models of the wild-type and 1795insD cardiac Na(+) channels. By incorporating the models into a virtual transgenic cell, we elucidate the mechanism by which 1795insD differentially disrupts cellular electrical behavior in epicardial and midmyocardial cell types. We provide a cellular mechanistic basis for the ECG abnormalities observed in patients carrying the 1795insD gene mutation. CONCLUSIONS: We demonstrate that the 1795insD mutation can cause both LQT and Brugada syndromes through interaction with the heterogeneous myocardium in a rate-dependent manner. The results highlight the complexity and multiplicity of genotype-phenotype relationships, and the usefulness of computational approaches in establishing a mechanistic link between genetic defects and functional abnormalities.
The original paper reference is cited below:
Na+ Channel Mutation That Causes Both Brugada and Long-QT Syndrome Phenotypes: A Simulation Study of Mechanism, Colleen E. Clancy and Yoram Rudy, 2002, Circulation , 105, 1208-1213. PubMed ID: 11889015

Component membrane
  values: V = -88.78 millivolt, R = 8314 joule per kilomole kelvin, T = 310 kelvin, F = 96485 coulomb per mole, Cm = 0.001 microF, stim_start = 3 second, stim_end = 9 second, stim_period = 1 second, stim_duration = 0.002 second, stim_amplitude = -50 microA per microF
  I_st = {stim_amplitude if time >= stim_start and time <= stim_end and time - stim_start - floor((time - stim_start) / stim_period) * stim_period <= stim_duration; otherwise 0}
  d(V)/dtime = (-1) / Cm * (i_Na + i_Ca_L + i_Ca_T + i_Kr + i_Ks + i_K_Na + i_K_ATP + i_to + i_K1 + i_Kp + i_NaCa + i_p_Ca + i_Na_b + i_Ca_b + i_NaK + i_ns_Ca + I_st)
  dVdt = (-1) / Cm * (i_Na + i_Ca_L + i_Ca_T + i_Kr + i_Ks + i_K_Na + i_K_ATP + i_to + i_K1 + i_Kp + i_NaCa + i_p_Ca + i_Na_b + i_Ca_b + i_NaK + i_ns_Ca + I_st)
Component fast_sodium_current
  values: g_Na = 23.5 milliS per microF
  i_Na = g_Na * P_O_Na * (V - E_Na)
  E_Na = R * T / F * ln(Nao / Nai)
Component Na_channel_states
  values: P_O_Na = 3.756e-13, P_C1 = 4.744e-10, P_C2 = 9.776e-08, P_C3 = 7.583e-06, P_IF = 8.147e-11, P_IC3 = 1.302e-06, P_IC2 = 1.679e-08, P_IM1 = 9.736e-12, P_IM2 = 6.187e-14
  d(P_C3)/dtime = (-(beta_3 + alpha_11)) * P_C3 + alpha_3 * P_IC3 + beta_11 * P_C2
  d(P_C2)/dtime = (-(beta_11 + beta_3 + alpha_12)) * P_C2 + alpha_11 * P_C3 + beta_12 * P_C1 + alpha_3 * P_IC2
  d(P_C1)/dtime = (-(beta_12 + alpha_13 + beta_3)) * P_C1 + alpha_12 * P_C2 + beta_13 * P_O_Na + alpha_3 * P_IF
  d(P_O_Na)/dtime = (-(alpha_2 + beta_13)) * P_O_Na + beta_2 * P_IF + alpha_13 * P_C1
  d(P_IF)/dtime = (-(beta_2 + alpha_3 + alpha_4 + beta_12)) * P_IF + beta_3 * P_C1 + beta_4 * P_IM1 + alpha_2 * P_O_Na + alpha_12 * P_IC2
  d(P_IC3)/dtime = (-(alpha_3 + alpha_11)) * P_IC3 + beta_3 * P_C3 + beta_11 * P_IC2
  d(P_IC2)/dtime = (-(alpha_3 + alpha_12 + beta_11)) * P_IC2 + beta_3 * P_C2 + beta_12 * P_IF + alpha_11 * P_IC3
  d(P_IM1)/dtime = (-(alpha_5 + beta_4)) * P_IM1 + beta_5 * P_IM2 + alpha_4 * P_IF
  d(P_IM2)/dtime = alpha_5 * P_IM1 - beta_5 * P_IM2
  alpha_11 = 3802 / (0.1027 * exp((-V) / 17) + 0.2 * exp((-V) / 150))
  alpha_12 = 3802 / (0.1027 * exp((-V) / 15) + 0.23 * exp((-V) / 150))
  alpha_13 = 3802 / (0.1027 * exp((-V) / 12) + 0.25 * exp((-V) / 150))
  beta_11 = 191.7 * exp((-V) / 20.3)
  beta_12 = 200 * exp((-(V - 5)) / 20.3)
  beta_13 = 220 * exp((-(V - 10)) / 20.3)
  alpha_2 = 9178 * exp(V / 29.68)
  beta_2 = alpha_13 * alpha_2 * alpha_3 / (beta_13 * beta_3)
  alpha_3 = 0.00037933 * exp((-V) / 7.7)
  beta_3 = 8.4 + 0.02 * V
  alpha_4 = alpha_2 / 100
  beta_4 = alpha_3
  alpha_5 = alpha_2 / 95000
  beta_5 = alpha_3 / 50
Component L_type_Ca_channel
  values: gamma_Nai = 0.75, gamma_Nao = 0.75, gamma_Ki = 0.75, gamma_Ko = 0.75, P_Ca = 0.00054 cm per second, P_Na = 6.75e-07 cm per second, P_K = 1.93e-07 cm per second, P_scale = 1, gamma_Cai = 1, gamma_Cao = 0.341
  I_CaCa = P_scale * P_Ca * 2^2 * V * F^2 / (R * T) * (gamma_Cai * Cai * exp(2 * V * F / (R * T)) - gamma_Cao * Cao) / (exp(2 * V * F / (R * T)) - 1)
  I_CaNa = P_scale * P_Na * 1^2 * V * F^2 / (R * T) * (gamma_Nai * Nai * exp(1 * V * F / (R * T)) - gamma_Nao * Nao) / (exp(1 * V * F / (R * T)) - 1)
  I_CaK = P_scale * P_K * 1^2 * V * F^2 / (R * T) * (gamma_Ki * Ki * exp(1 * V * F / (R * T)) - gamma_Ko * Ko) / (exp(1 * V * F / (R * T)) - 1)
  i_CaCa = d * f * f_Ca * I_CaCa
  i_CaNa = d * f * f_Ca * I_CaNa
  i_CaK = d * f * f_Ca * I_CaK
  i_Ca_L = i_CaCa + i_CaK + i_CaNa
Component L_type_Ca_channel_d_gate
  values: d = 3.289e-06
  E0_d = V + 10
  d_infinity = 1 / (1 + exp((-E0_d) / 6.24))
  tau_d = {0.001 / (0.035 * 6.24) if abs(E0_d) < 1e-05; otherwise 0.001 * d_infinity * (1 - exp((-E0_d) / 6.24)) / (0.035 * E0_d)}
  alpha_d = d_infinity / tau_d
  beta_d = (1 - d_infinity) / tau_d
  d(d)/dtime = alpha_d * (1 - d) - beta_d * d
Component L_type_Ca_channel_f_gate
  values: f = 0.99975
  f_infinity = 1 / (1 + exp((V + 32) / 8)) + 0.6 / (1 + exp((50 - V) / 20))
  tau_f = 0.001 / (0.0197 * exp(-(0.0337 * (V + 10))^2) + 0.02)
  alpha_f = f_infinity / tau_f
  beta_f = (1 - f_infinity) / tau_f
  d(f)/dtime = alpha_f * (1 - f) - beta_f * f
Component L_type_Ca_channel_f_Ca_gate
  values: Km_Ca = 0.0006 millimolar
  f_Ca = 1 / (1 + Cai / Km_Ca)
Component T_type_Ca_channel
  values: g_CaT = 0.05 milliS per microF
  i_Ca_T = g_CaT * b * b * g * (V - E_Ca)
Component T_type_Ca_channel_b_gate
  values: b = 0.000983
  b_inf = 1 / (1 + exp((-(V + 14)) / 10.8))
  tau_b = 0.0037 + 0.0061 / (1 + exp((V + 25) / 4.5))
  d(b)/dtime = (b_inf - b) / tau_b
Component T_type_Ca_channel_g_gate
  values: g = 0.9942
  g_inf = 1 / (1 + exp((V + 60) / 5.6))
  tau_g = {(-0.000875) * V + 0.012 if V <= 0; otherwise 0.012}
  d(g)/dtime = (g_inf - g) / tau_g
Component rapid_delayed_rectifier_potassium_current
  values: g_Kr_max = 0.0135 milliS per microF
  i_Kr = g_Kr * P_O * (V - E_Kr)
  g_Kr = g_Kr_max * Ko^0.59
  E_Kr = R * T / F * ln(Ko / Ki)
Component Kr_channel_states
  values: P_O = 1.104e-10, P_C1 = 3.4083e-08, P_C2 = 1.69e-08, P_C3 = 4.949e-06, P_I = 3.386e-11, alpha_in = 2172 per second, beta_in = 1077 per second
  d(P_C3)/dtime = beta * P_C2 - alpha * P_C3
  d(P_C2)/dtime = (-(beta + alpha_in)) * P_C2 + alpha * P_C3 + beta_in * P_C1
  d(P_C1)/dtime = (-(beta_in + alpha_alpha + alpha_alpha)) * P_C1 + alpha_in * P_C2 + beta_beta * P_O + mu * P_I
  d(P_O)/dtime = (-(beta_beta + beta_i)) * P_O + alpha_alpha * P_C1 + alpha_i * P_I
  d(P_I)/dtime = (-(mu + alpha_i)) * P_I + alpha_alpha * P_C1 + beta_i * P_O
  alpha = 55.5 * exp(0.0554715 * (V - 12))
  beta = 2.357 * exp((-0.036588) * V)
  alpha_alpha = 65.5 * exp(0.0554715 * (V - 36))
  beta_beta = 2.9357 * exp((-0.02158) * V)
  alpha_i = 439 * exp((-0.02352) * (V + 25)) * 4.5 / Ko
  beta_i = 656 * exp(0.000942 * V) * 4.5^0.3 / Ko^0.3
  mu = alpha_i * beta_beta * alpha_alpha / (alpha_alpha * beta_i)
Component slow_delayed_rectifier_potassium_current
  values: g_Ks_max = 1.17, PNaK = 0.01833
  E_Ks = R * T / F * ln((Ko + PNaK * Nao) / (Ki + PNaK * Nai))
  g_Ks = g_Ks_max * 0.433 * (1 + 0.6 / (1 + (3.8e-05 / Cai)^1.4))
  i_Ks = g_Ks * xs1 * xs2 * (V - E_Ks)
Component slow_delayed_rectifier_potassium_current_xs1_gate
  values: xs1 = 0.00447
  xs1_infinity = 1 / (1 + exp((-(V - 1.5)) / 16.7))
  tau_xs1 = 0.001 / (7.19e-05 * (V + 30) / (1 - exp((-0.148) * (V + 30))) + 0.000131 * (V + 30) / (exp(0.0687 * (V + 30)) - 1))
  d(xs1)/dtime = (xs1_infinity - xs1) / tau_xs1
Component slow_delayed_rectifier_potassium_current_xs2_gate
  values: xs2 = 0.00447
  xs2_infinity = 1 / (1 + exp((-(V - 1.5)) / 16.7))
  tau_xs2 = 4 * 0.001 / (7.19e-05 * (V + 30) / (1 - exp((-0.148) * (V + 30))) + 0.000131 * (V + 30) / (exp(0.0687 * (V + 30)) - 1))
  d(xs2)/dtime = (xs2_infinity - xs2) / tau_xs2
Component time_independent_potassium_current
  values: g_K1_max = 0.75 milliS per cm2
  g_K1 = g_K1_max * sqrt(Ko / 5.4)
  E_K = R * T / F * ln(Ko / Ki)
  i_K1 = g_K1 * K1_infinity * (V - E_K)
Component time_independent_potassium_current_K1_gate
  alpha_K1 = 1020 / (1 + exp(0.2385 * (V - E_K - 59.215)))
  beta_K1 = 1000 * (0.49124 * exp(0.08032 * (V - E_K + 5.476)) + exp(0.06175 * (V - E_K - 594.31))) / (1 + exp((-0.5143) * (V - E_K + 4.753)))
  K1_infinity = alpha_K1 / (alpha_K1 + beta_K1)
Component plateau_potassium_current
  values: g_Kp = 0.00552 milliS per microF
  Kp = 1 / (1 + exp((7.488 - V) / 5.98))
  i_Kp = g_Kp * Kp * (V - E_K)
Component sodium_activated_potassium_current
  values: nKNa = 2.8, kdKNa = 66 millimolar
  g_K_Na = 0 * 0.12848
  pona = 0.85 / (1 + (kdKNa / Nai)^nKNa)
  pov = 0.8 - 0.65 / (1 + exp((V + 125) / 15))
  i_K_Na = g_K_Na * pona * pov * (V - E_K)
Component ATP_sensitive_potassium_current
  values: i_K_ATP_on = 1, nATP = 0.24, nicholsarea = 5e-05, ATPi = 3 millimolar, hATP = 2, kATP = 0.00025 millimolar
  g_K_ATP = i_K_ATP_on * 0.000193 / nicholsarea
  pATP = 1 / (1 + (ATPi / kATP)^hATP)
  GKbaraATP = g_K_ATP * pATP * (Ko / 4)^nATP
  i_K_ATP = GKbaraATP * (V - E_K)
Component transient_outward_current
  values: g_to_max = 1
  g_to = 1.1
  rvdv = exp(V / 100)
  i_to = g_to * g_to_max * zdv^3 * ydv * rvdv * (V - E_K)
Component transient_outward_current_zdv_gate
  values: zdv = 0.01167
  alpha_zdv = 10000 * exp((V - 40) / 25) / (1 + exp((V - 40) / 25))
  beta_zdv = 10000 * exp((-(V + 90)) / 25) / (1 + exp((-(V + 90)) / 25))
  tau_zdv = 1 / (alpha_zdv + beta_zdv)
  zdv_ss = alpha_zdv / (alpha_zdv + beta_zdv)
  d(zdv)/dtime = (zdv_ss - zdv) / tau_zdv
Component transient_outward_current_ydv_gate
  values: ydv = 0.99998
  alpha_ydv = 15 / (1 + exp((V + 60) / 5))
  beta_ydv = 100 * exp((V + 25) / 5) / (1 + exp((V + 25) / 5))
  tau_ydv = 1 / (alpha_ydv + beta_ydv)
  ydv_ss = alpha_ydv / (alpha_ydv + beta_ydv)
  d(ydv)/dtime = (ydv_ss - ydv) / tau_ydv
Component sarcolemmal_calcium_pump
  values: K_mpCa = 0.0005 millimolar, I_pCa = 1.15 microA per microF
  i_p_Ca = I_pCa * Cai / (K_mpCa + Cai)
Component sodium_background_current
  values: g_Nab = 0.004 milliS per microF
  i_Na_b = g_Nab * (V - E_Na)
Component calcium_background_current
  values: g_Cab = 0.003016 milliS per microF
  E_Ca = R * T / (2 * F) * ln(Cao / Cai)
  i_Ca_b = g_Cab * (V - E_Ca)
Component sodium_potassium_pump
  values: I_NaK = 2.25 microA per microF, K_mNai = 10 millimolar, K_mKo = 1.5 millimolar
  sigma = 1 / 7 * (exp(Nao / 67.3) - 1)
  f_NaK = 1 / (1 + 0.1245 * exp((-0.1) * V * F / (R * T)) + 0.0365 * sigma * exp((-V) * F / (R * T)))
  i_NaK = I_NaK * f_NaK * 1 / (1 + (K_mNai / Nai)^2) * Ko / (Ko + K_mKo)
Component non_specific_calcium_activated_current
  values: K_m_ns_Ca = 0.0012 millimolar
  P_ns_Ca = 0 * 1.75e-07
  I_ns_Na = P_ns_Ca * 1^2 * V * F^2 / (R * T) * (gamma_Nai * Nai * exp(1 * V * F / (R * T)) - gamma_Nao * Nao) / (exp(1 * V * F / (R * T)) - 1)
  I_ns_K = P_ns_Ca * 1^2 * V * F^2 / (R * T) * (gamma_Ki * Ki * exp(1 * V * F / (R * T)) - gamma_Ko * Ko) / (exp(1 * V * F / (R * T)) - 1)
  i_ns_Na = I_ns_Na * 1 / (1 + (K_m_ns_Ca / Cai)^3)
  i_ns_K = I_ns_K * 1 / (1 + (K_m_ns_Ca / Cai)^3)
  i_ns_Ca = i_ns_Na + i_ns_K
Component Na_Ca_exchanger
  values: c1 = 0.00025 microA per microF, c2 = 0.0001 millimolar, gamma = 0.15
  i_NaCa = c1 * exp((gamma - 1) * V * F / (R * T)) * (exp(V * F / (R * T)) * Nai^3 * Cao - Nao^3 * Cai) / (1 + c2 * exp((gamma - 1) * V * F / (R * T)) * (exp(V * F / (R * T)) * Nai^3 * Cao + Nao^3 * Cai))
Component calcium_dynamics
  values: G_rel_max = 60000 per second, G_rel_overload = 4000 per second, tau_tr = 0.18 second, K_mrel = 0.0008 millimolar, delta_Ca_ith = 0.00018 millimolar, CSQN_max = 10 millimolar, K_mCSQN = 0.8 millimolar, K_mup = 0.00092 millimolar, I_up = 8.75 millimolar per second, Ca_NSR_max = 15 millimolar, Cai = 0.000104 millimolar, Cao = 1.8 millimolar, Ca_JSR = 1.516 millimolar, Ca_NSR = 1.518 millimolar, K_mTn = 0.0005 millimolar, K_mCMDN = 0.00238 millimolar, Tn_max = 0.07 millimolar, CMDN_max = 0.05 millimolar, APtrack = 0, APtrack2 = 0, APtrack3 = 0, Cainfluxtrack = 0, OVRLDtrack = 0, OVRLDtrack2 = 0, OVRLDtrack3 = 0, CSQNthresh = 0.7 millimolar, Logicthresh = 0.98
  V_JSR = 0.0048 / 0.68 * V_myo
  V_NSR = 0.0552 / 0.68 * V_myo
  d(APtrack)/dtime = {100000 * (1 - APtrack) - 500 * APtrack if dVdt > 150000; otherwise (-500) * APtrack}
  d(APtrack2)/dtime = {100000 * (1 - APtrack2) - 500 * APtrack2 if APtrack < 0.2 and APtrack > 0.18; otherwise (-500) * APtrack2}
  d(APtrack3)/dtime = {100000 * (1 - APtrack3) - 500 * APtrack3 if APtrack < 0.2 and APtrack > 0.18; otherwise (-10) * APtrack3}
  d(Cainfluxtrack)/dtime = {(-A_cap) * (i_CaCa + i_Ca_T - i_NaCa + i_p_Ca + i_Ca_b) / (2 * V_myo * F) if APtrack > 0.2; 0 if APtrack2 > 0.01 and APtrack <= 0.2; otherwise (-500) * Cainfluxtrack}
  d(OVRLDtrack)/dtime = {50000 * (1 - OVRLDtrack) if 1 / (1 + K_mCSQN / Ca_NSR) > CSQNthresh and OVRLDtrack3 < 0.37 and APtrack3 < 0.37; otherwise (-500) * OVRLDtrack}
  d(OVRLDtrack2)/dtime = {50000 * (1 - OVRLDtrack2) if OVRLDtrack > Logicthresh and OVRLDtrack2 < Logicthresh; otherwise (-500) * OVRLDtrack2}
  d(OVRLDtrack3)/dtime = {50000 * (1 - OVRLDtrack3) if OVRLDtrack > Logicthresh and OVRLDtrack3 < Logicthresh; otherwise (-10) * OVRLDtrack3}
  G_rel = {G_rel_max * (Cainfluxtrack - delta_Ca_ith) / (K_mrel + Cainfluxtrack - delta_Ca_ith) * (1 - APtrack2) * APtrack2 if Cainfluxtrack > delta_Ca_ith; G_rel_overload * (1 - OVRLDtrack2) * OVRLDtrack2 if Cainfluxtrack <= delta_Ca_ith and OVRLDtrack2 > 0; otherwise 0}
  i_rel = G_rel * (Ca_JSR - Cai)
  i_up = I_up * Cai / (Cai + K_mup)
  K_leak = I_up / Ca_NSR_max
  i_leak = K_leak * Ca_NSR
  i_tr = (Ca_NSR - Ca_JSR) / tau_tr
  d(Ca_JSR)/dtime = 1 / (1 + CSQN_max * K_mCSQN / (K_mCSQN + Ca_JSR)^2) * (i_tr - i_rel)
  d(Ca_NSR)/dtime = (-i_tr) * V_JSR / V_NSR - i_leak + i_up
  d(Cai)/dtime = 1 / (1 + CMDN_max * K_mCMDN / (K_mCMDN + Cai)^2 + Tn_max * K_mTn / (K_mTn + Cai)^2) * ((-A_cap) * (i_CaCa + i_Ca_T - 2 * i_NaCa + i_p_Ca + i_Ca_b) / (2 * V_myo * F) + i_rel * V_JSR / V_myo + (i_leak - i_up) * V_NSR / V_myo)
Component ionic_concentrations
  values: Nai = 10.532 millimolar, Nao = 132 millimolar, Ki = 140.557 millimolar, Ko = 4.5 millimolar, A_cap = 1.434e-07 mm2, preplength = 0.001 mm, radius = 0.00011 mm
  volume = pi * preplength * radius^2
  V_myo = 0.68 * volume
  d(Nai)/dtime = (-0) * (i_Na + i_CaNa + i_Na_b + i_ns_Na + i_NaCa * 3 + i_NaK * 3) * A_cap / (V_myo * F)
  d(Ki)/dtime = (-0) * (i_CaK + i_Kr + i_Ks + i_K1 + i_Kp + i_K_Na + i_K_ATP + i_to + i_ns_K + (-i_NaK) * 2) * A_cap / (V_myo * F)